coenzyme B biosynthesis

Organisms with evidence: Methanocaldococcus jannaschii, Saccharomyces cerevisiae, Thermus thermophilus, Azotobacter vinelandii, Klebsiella pneumoniae
Source: MetaCyc
The source copy stores no step order; order and directions below are inferred from shared metabolites.

Identifier: P241-PWY
Synonyms: coenzyme B biosynthesis,7-mecaptoheptanoylthreonine phosphate biosynthesis; CoB biosynthesis
Pathway class: Electron Carrier Biosynthesis
Expected taxonomic range: Methanopyri; Methanomicrobia; Methanococci; Methanobacteria

Reaction steps:
1. (2R)-homocitrate => cis-homoaconitate + H2O (EC 4.2.1.114; RXN3O-1983; spontaneous)
   enzyme: (R)-homocitrate hydro-lyase, gene not recorded (protein homoaconitase)
   enzyme: (R)-homocitrate dehydratase [Methanocaldococcus jannaschii], encoded by hacA (MJ1003) + hacB (MJ1271)
   enzyme: (R)-homocitrate hydro-lyase [Saccharomyces cerevisiae], encoded by LYS4
2. cis-homoaconitate + H2O => (1R,2S)-homoisocitrate (EC 4.2.1.36; HOMOACONITATE-HYDRATASE-RXN)
   enzyme: cis-homoaconitate hydratase [Methanocaldococcus jannaschii], encoded by hacA (MJ1003) + hacB (MJ1271); inhibited by trans-homoaconitate, (2S)-homocitrate
   enzyme: homoaconitate hydratase [Thermus thermophilus], encoded by lysT (TT_C1547) + lysU (TT_C1546); cofactors: a [4Fe-4S] iron-sulfur cluster
   enzyme: homoisocitrate hydro-lyase, gene not recorded (protein homoaconitase)
   enzyme: homoisocitrate hydro-lyase [Saccharomyces cerevisiae], encoded by LYS4
3. (1R,2S)-homoisocitrate + NAD+ => 2-oxoadipate + CO2 + NADH (EC 1.1.1.87, 1.1.1.286; RXN-7970)
   enzyme: homoisocitrate dehydrogenase [Thermus thermophilus], encoded by hicdh (TTHA1378)
   enzyme: homo-isocitrate dehydrogenase, gene not recorded
   enzyme: threo-isohomocitrate dehydrogenase [Methanocaldococcus jannaschii], encoded by aksF (MJ1596)
   enzyme: homo-isocitrate dehydrogenase [Saccharomyces cerevisiae], encoded by LYS12
4. H+ + (2R)-homocitrate + coenzyme A <=> 2-oxoglutarate + H2O + acetyl-CoA (EC 2.3.3.14; HOMOCITRATE-SYNTHASE-RXN)
   enzyme: homocitrate synthase [Saccharomyces cerevisiae], encoded by LYS21 (YDL131W); located in nuclear lumen
   enzyme: homocitrate synthase [Azotobacter vinelandii], encoded by nifV (P05342)
   enzyme: homocitrate synthase [Saccharomyces cerevisiae], encoded by LYS20 (YDL182W)
   enzyme: homocitrate synthase [Thermus thermophilus], encoded by hcs (TT_C1550); inhibited by L-arginine, L-lysine, S-(2-aminoethyl)-L-cysteine
   enzyme: homocitrate synthase, gene not recorded
   enzyme: (R)-homocitrate synthase, gene not recorded
   enzyme: homocitrate synthase [Klebsiella pneumoniae], encoded by nifV
   enzyme: homocitrate synthase [Methanocaldococcus jannaschii], encoded by aksA
5. 2-oxoadipate + acetyl-CoA + H2O => dihomocitrate + coenzyme A + H+ (EC 2.3.3.-; R211-RXN)
   enzyme: (homo)2citrate synthase, gene not recorded (protein (R)-homocitrate synthase)
   enzyme: (homo)2citrate synthase [Methanocaldococcus jannaschii], encoded by aksA
   follows step 3
6. dihomocitrate => cis-(homo)2aconitate + H2O (EC 4.2.1.114; R212-RXN)
   enzyme: dihomocitrate dehydratase [Methanocaldococcus jannaschii], encoded by hacA (MJ1003) + hacB (MJ1271)
7. cis-(homo)2aconitate + H2O => (-)threo-iso(homo)2citrate (EC 4.2.1.114; R213-RXN)
   enzyme: cis-(homo)2aconitate hydratase [Methanocaldococcus jannaschii], encoded by hacA (MJ1003) + hacB (MJ1271)
8. (-)threo-iso(homo)2citrate + NAD+ => 2-oxopimelate + CO2 + NADH (EC 1.1.1.-; R214-RXN)
   enzyme: threo-iso(homo)2citrate dehydrogenase [Methanocaldococcus jannaschii], encoded by aksF (MJ1596)
9. 2-oxopimelate + acetyl-CoA + H2O => trihomocitrate + coenzyme A + H+ (EC 2.3.3.-; R215-RXN)
   enzyme: (homo)3citrate synthase, gene not recorded (protein (R)-homocitrate synthase)
   enzyme: (homo)3citrate synthase [Methanocaldococcus jannaschii], encoded by aksA
   follows step 4
10. trihomocitrate => cis-(homo)3aconitate + H2O (EC 4.2.1.114; R216-RXN)
   enzyme: trihomocitrate dehydratase [Methanocaldococcus jannaschii], encoded by hacA (MJ1003) + hacB (MJ1271)
11. cis-(homo)3aconitate + H2O => (-)threo-iso(homo)3citrate (EC 4.2.1.114; R217-RXN)
   enzyme: cis-(homo)3aconitate hydratase [Methanocaldococcus jannaschii], encoded by hacA (MJ1003) + hacB (MJ1271)
12. (-)threo-iso(homo)3citrate + NAD+ => 2-oxosuberate + CO2 + NADH (EC 1.1.1.-; R218-RXN)
   enzyme: threo-iso(homo)3citrate dehydrogenase [Methanocaldococcus jannaschii], encoded by aksF (MJ1596)
13. H+ + 2-oxosuberate => 7-oxoheptanoate + CO2 (R224-RXN)
   no enzyme is linked to this step in the database
14. 7-oxoheptanoate + hydrogen sulfide + a reduced unknown electron carrier => 7-mercaptoheptanoate + H2O + an oxidized unknown electron carrier (R225-RXN)
   no enzyme is linked to this step in the database
15. 7-mercaptoheptanoate + L-threonine + ATP => H+ + 7-mercaptoheptanoylthreonine + ADP + phosphate (R226-RXN)
   no enzyme is linked to this step in the database
16. 7-mercaptoheptanoylthreonine + ATP => H+ + coenzyme B + ADP (R227-RXN)
   no enzyme is linked to this step in the database

Genes (13): hacA, hacB, LYS4, lysT, lysU, hicdh, aksF, LYS12, LYS21, nifV, LYS20, hcs, aksA
